Escherichia coli K-12 MG1655: enzymatic reactions outside pathways, EC 2.4

Source: EcoCyc

Reactions:
- maltoheptaose + phosphate => maltohexaose + α-D-glucopyranose 1-phosphate (EC 2.4.1.1; RXN-14286)
   enzyme: maltodextrin phosphorylase, encoded by malP (b3417); cofactors: pyridoxal 5'-phosphate; Km α-D-glucopyranose 1-phosphate 1000 µM, phosphate 500 µM, phosphate 450 µM, maltoheptaose 400 µM; kcat maltoheptaose 28 /s, α-D-glucopyranose 1-phosphate 39 /s, phosphate 26 /s; evidence: experimental, PMID 4897523, 4865311, 1827794, 7905479, 1980213. Note: Though the enzyme can catalyze the reaction in both directions in vitro [PMID 1827794], its physiological direction is as a phosphorylase.
- α-Kdo-(2->4)-α-Kdo-(2->6)-lipid IVA + CMP-3-deoxy-β-D-manno-octulosonate => α-Kdo-(2->4)-α-Kdo-(2->4)-α-Kdo-(2->6)-lipid IVA + CMP + H+ (EC 2.4.99.15; RXN-11326)
   enzyme: Kdo transferase, encoded by waaZ (b3624); evidence: experimental, PMID 12591884, 1385388
- a purine ribonucleoside + phosphate <=> a purine base + α-D-ribose-1-phosphate (EC 2.4.2.1; PNP-RXN)
   enzyme: purine nucleoside phosphorylase, encoded by deoD (b4384); evidence: experimental, PMID 235429. Note: While the enzyme can catalyze the reaction in both directions in vitro, the physiological direction is that of phosphorolysis.
- enterobacterial common antigen + lipid A-core oligosaccharide (E. coli K-12 core type) => (enterobacterial common antigen)x4 core oligosaccharide lipid A + di-trans,octa-cis-undecaprenyl diphosphate + H+ (EC 2.4.99.26; RXN-22510; location: periplasm)
   enzyme: enterobacterial common antigen ligase, encoded by waaL (b3622); evidence: author statement, PMID 32788387
- maltohexaose + D-glucopyranose <=> maltopentaose + β-maltose (EC 2.4.1.25; RXN-14261)
   enzyme: amylomaltase, encoded by malQ (b3416); inhibited by D-glucopyranose; evidence: experimental, PMID 791642
- β-D-Glc-PP-Und + a lipopolysaccharide => an α-D-glucosyl-lipopolysaccharide + di-trans,octa-cis-undecaprenyl phosphate (EC 2.4.1; RXN-19362; location: periplasmic space (sensu Gram-negative Bacteria))
   enzyme: serotype specific glucosyl transferase, encoded by yfdI (b2352); evidence: experimental, PMID 11283281. Note: This reaction is not considered to be physiologically relevent in E. coli K-12 MG1655 which does not produce an O-antigen due to mutations in the rfb region [PMID 7517391].
- 1-(β-D ribofuranosyl)nicotinamide + phosphate => nicotinamide + α-D-ribose-1-phosphate + H+ (EC 2.4.2; RXN0-7092)
   enzyme: nicotinamide riboside phosphorylase, encoded by xapA (b2407); Km nicotinamide 5810 µM; evidence: experimental, PMID 24506841
- maltopentaose + phosphate => α-D-glucopyranose 1-phosphate + maltotetraose (EC 2.4.1.1; RXN-14284)
   enzyme: maltodextrin phosphorylase, encoded by malP (b3417); cofactors: pyridoxal 5'-phosphate; inhibited by α-D-glucose 1-methylene-phosphonate (competitive); Km 2-deoxyglucose 1-phosphate 3300 µM, α-D-glucopyranose 1-phosphate 1000 µM; kcat 2-deoxyglucose 1-phosphate 73 /s, α-D-glucopyranose 1-phosphate 38 /s; evidence: experimental, PMID 16321936, 4865311, 7905479, 7727513. Note: Though the enzyme can catalyze the reaction in both directions in vitro [PMID 7905479], its physiological direction is as a phosphorylase.
- queuosine at position 34 of a tRNAAsp + ATP + L-glutamate => glutamyl-queuosine at position 34 of a tRNAAsp + AMP + diphosphate + 2 H+ (EC 2.4.1; RXN0-5422)
   enzyme: glutamyl-Q tRNA(Asp) synthetase, encoded by gluQ (b0144); Km L-glutamate 3000 µM, ATP 170 µM, queuosine at position 34 of a tRNAAsp 0.15 µM; evidence: experimental, PMID 15096612, 15150343, 18602926, 16164993, 15096594
- kojibiose + phosphate <=> D-glucopyranose + β-D-glucopyranose 1-phosphate (EC 2.4.1.230; 2.4.1.230-RXN)
   enzyme: kojibiose phosphorylase, encoded by ycjT (b1316); Km 1,5-anhydro-D-glucitol 6100 µM, L-iditol 14000 µM, D-sorbitol 12000 µM, L-sorbose 7900 µM, D-glucopyranose 1700 µM, kojibiose 1050 µM, phosphate 3000 µM; kcat 1,5-anhydro-D-glucitol 1.05 /s, L-iditol 1.3 /s, L-sorbose 1.2 /s, kojibiose 1.1 /s, phosphate 0.8 /s; evidence: experimental, PMID 29684280. Note: In the reverse direction, hydrolysis of β-D-glucose-1-phosphate in the absence of an acceptor is catalyzed with a kcat of 0.014 s^-1 and a KM of 2.01 mM [PMID 29684280].
- glucosyl-(heptosyl)2-Kdo2-lipid A-phosphate + ADP-L-glycero-β-D-manno-heptose => H+ + glucosyl-(heptosyl)3-Kdo2-lipid A-phosphate + ADP (EC 2.4.99.25; RXN0-5122)
   enzyme: lipopolysaccharide core heptosyltransferase, encoded by waaQ (b3632); Km glucosyl-(heptosyl)2-Kdo2-lipid A-phosphate 10 µM; kcat glucosyl-(heptosyl)2-Kdo2-lipid A-phosphate 0.41 /s; evidence: experimental, PMID 9756860, 25957775. Note: A GFP-tagged fusion protein was purified and characterized by [PMID 25957775].
- S-methyl-5'-thioadenosine + phosphate => adenine + S-methyl-5-thio-α-D-ribose 1-phosphate (EC 2.4.2.28; 5-METHYLTHIOADENOSINE-PHOSPHORYLASE-RXN)
   enzyme: S-methyl-5'-thioadenosine phosphorylase, encoded by yfiH (b2593); evidence: experimental, PMID 31978345
- maltohexaose + phosphate => maltopentaose + α-D-glucopyranose 1-phosphate (EC 2.4.1.1; RXN-14285)
   enzyme: maltodextrin phosphorylase, encoded by malP (b3417); cofactors: pyridoxal 5'-phosphate; evidence: experimental, PMID 16321936, 4865311
- octyl α-D-glucopyranoside + UDP-α-D-galactofuranose => H+ + octyl β-1,6-D-galactofuranosyl-α-D-glucopyranoside + UDP (EC 2.4.1; RXN0-5210)
   enzyme: β-1,6-galactofuranosyltransferase, encoded by wbbI (b2034); evidence: experimental, PMID 17047874. Note: Octyl α-Dglucopyranoside is a model acceptor substrate, i.e. it is not the physiological substrate of the enzyme [PMID 17047874].
- UDP-α-D-glucose + di-trans,octa-cis-undecaprenyl phosphate => β-D-Glc-PP-Und + UDP (EC 2.4.1.78; 2.4.1.78-RXN)
   enzyme: bactoprenyl glucosyl transferase, encoded by yfdH (b2351); evidence: experimental, PMID 11283281. Note: This reaction is not considered to be physiologically relevent in E. coli K-12 MG1655 which does not produce an O-antigen due to mutations in the rfb region [PMID 7517391].
- UDP-α-D-glucose + cellulose => cellulose + UDP (EC 2.4.1.12; CELLULOSE-SYNTHASE-UDP-FORMING-RXN)
   enzyme: cellulose synthase, encoded by bcsA (b3533) + bcsB (b3532); cofactors: Mg2+; activated by cyclic di-3',5'-guanylate; evidence: experimental, PMID 24127606
- maltopentaose + D-glucopyranose <=> maltotetraose + β-maltose (EC 2.4.1.25; RXN-14260)
   enzyme: amylomaltase, encoded by malQ (b3416); inhibited by D-glucopyranose; evidence: experimental, PMID 791642, 4927806
- UDP-α-D-glucuronate + glucosyl-(heptosyl)3-Kdo2-lipid A-phosphate => glucosyl-(heptosyl)3-glucosyluronate-Kdo2-lipid A-phosphate + UDP + H+ (EC 2.4.1.17; RXN-14361)
   enzyme: UDP-glucuronate:LPS(HepIII) glycosyltransferase, encoded by waaH (b3615); evidence: experimental, PMID 23372159
- 4,6-pyr-α-D-Gal-(1→4)-β-D-GlcA-(1→3)-2-O-Ac-α-D-Gal-(1→3)-α-L-Fuc-(1→4)-3-O-Ac-α-L-Fuc-(1→3)-α-D-Glc-PP-Und + lipid A-core oligosaccharide (E. coli K-12 core type) => MLPS + di-trans,octa-cis-undecaprenyl diphosphate + H+ (EC 2.4.99.26; RXN0-5294; location: periplasmic space (sensu Gram-negative Bacteria))
   enzyme: M-antigen ligase, encoded by waaL (b3622); evidence: experimental, PMID 17227761
- UDP-α-D-glucose + (heptosyl)2-Kdo2-lipid A => H+ + glucosyl-(heptosyl)2-Kdo2-lipid A + UDP (EC 2.4.1; RXN0-5120)
   enzyme: lipopolysaccharide glucosyltransferase, encoded by waaG (b3631); inhibited by Ca2+, Zn2+, Ni2+, Mg2+, Cu2+, Co2+; Km (heptosyl)2-Kdo2-lipid A 3.85 µM, UDP-α-D-glucose 162 µM; kcat UDP-α-D-glucose 0.5 /s; evidence: experimental, PMID 368061, 24479701
- 2-O-(α-D-glucopyranosyl)-D-glycerate + phosphate <=> α-D-glucopyranose 1-phosphate + D-glycerate (EC 2.4.1.352; RXN-18999)
   enzyme: glucosylglycerate phosphorylase, encoded by ycjM (b1309); Km D-erythronate 8000 µM, α-D-glucopyranose 1-phosphate 9400 µM, 2-O-(α-D-glucopyranosyl)-D-glycerate 69 µM, phosphate 2200 µM, D-glycerate 4400 µM, D-glycerate 3400 µM; kcat D-glycerate 295 /s, phosphate 2.4 /s, D-erythronate 68 /s, α-D-glucopyranose 1-phosphate 350 /s, 2-O-(α-D-glucopyranosyl)-D-glycerate 2.1 /s; evidence: experimental, PMID 28754708, 29684280. Note: Surprisingly, [PMID 28754708] were unable to affinity-purify His-tagged YcjM; assays were performed with crude extracts of cells overexpressing YcjM.  YcjM can catalyze hydrolysis of α-D-glucose-1-phosphate with a kcat of 2.4 s^-1 and a Km of 15.2 mM [PMID 29684280].
